UDP-N-acetylmuramate dehydrogenase
Rhea reaction RHEA:12248 (part 1 of 2)

Enzyme classification: EC 1.3.1.98, UDP-N-acetylmuramate dehydrogenase
Equation: UDP-N-acetyl-alpha-D-muramate + NADP(+) = UDP-N-acetyl-3-O-(1-carboxyvinyl)-alpha-D-glucosamine + NADPH + H(+)
Left side:
- UDP-N-acetyl-alpha-D-muramate [UDP-N-acetyl-α-D-muramate(3−)]: CHEBI:70757; formula C20H28N3O19P2, charge -3; SMILES CC(=O)N[C@H]1[C@@H](OP(=O)([O-])OP(=O)([O-])OC[C@H]2O[C@@H](n3ccc(=O)[nH]c3=O)[C@H](O)[C@@H]2O)O[C@H](CO)[C@@H](O)[C@@H]1O[C@H](C)C(=O)[O-]
- NADP(+) [NADP(3−)]: CHEBI:58349; formula C21H25N7O17P3, charge -3; SMILES NC(=O)c1ccc[n+]([C@@H]2O[C@H](COP(=O)([O-])OP(=O)([O-])OC[C@H]3O[C@@H](n4cnc5c(N)ncnc54)[C@H](OP(=O)([O-])[O-])[C@@H]3O)[C@@H](O)[C@H]2O)c1
Right side:
- UDP-N-acetyl-3-O-(1-carboxyvinyl)-alpha-D-glucosamine [UDP-N-acetyl-3-O-(1-carboxylatovinyl)-α-D-glucosamine(3−)]: CHEBI:68483; formula C20H26N3O19P2, charge -3; SMILES C=C(O[C@H]1[C@H](O)[C@@H](CO)O[C@H](OP(=O)([O-])OP(=O)([O-])OC[C@H]2O[C@@H](n3ccc(=O)[nH]c3=O)[C@H](O)[C@@H]2O)[C@@H]1NC(C)=O)C(=O)[O-]
- NADPH [NADPH(4−)]: CHEBI:57783; formula C21H26N7O17P3, charge -4; SMILES NC(=O)C1=CN([C@@H]2O[C@H](COP(=O)([O-])OP(=O)([O-])OC[C@H]3O[C@@H](n4cnc5c(N)ncnc54)[C@H](OP(=O)([O-])[O-])[C@@H]3O)[C@@H](O)[C@H]2O)C=CC1
- H(+) [hydron]: CHEBI:15378; formula H, charge 1; SMILES [H+]
Reaction SMILES (left to right): CC(=O)N[C@H]1[C@@H](OP(=O)([O-])OP(=O)([O-])OC[C@H]2O[C@@H](N3C=CC(=O)NC3=O)[C@H](O)[C@@H]2O)O[C@H](CO)[C@@H](O)[C@@H]1O[C@H](C)C(=O)[O-].NC(=O)C1=CC=C[N+]([C@@H]2O[C@H](COP(=O)([O-])OP(=O)([O-])OC[C@H]3O[C@@H](N4C=NC5=C4N=CN=C5N)[C@H](OP(=O)([O-])[O-])[C@@H]3O)[C@@H](O)[C@H]2O)=C1>>C=C(O[C@H]1[C@H](O)[C@@H](CO)O[C@H](OP(=O)([O-])OP(=O)([O-])OC[C@H]2O[C@@H](N3C=CC(=O)NC3=O)[C@H](O)[C@@H]2O)[C@@H]1NC(C)=O)C(=O)[O-].NC(=O)C1=CN([C@@H]2O[C@H](COP(=O)([O-])OP(=O)([O-])OC[C@H]3O[C@@H](N4C=NC5=C4N=CN=C5N)[C@H](OP(=O)([O-])[O-])[C@@H]3O)[C@@H](O)[C@H]2O)C=CC1.[H+]
Status: approved, chemically balanced.
Gene Ontology function: GO:0008762 UDP-N-acetylmuramate dehydrogenase activity
Cross-references: EcoCyc UDPNACETYLMURAMATEDEHYDROG-RXN; MetaCyc UDPNACETYLMURAMATEDEHYDROG-RXN; KEGG R03192

Enzymes curated in Swiss-Prot (472 proteins, 465 organisms):
- Acaryochloris marina (strain MBIC 11017): murB, UDP-N-acetylenolpyruvoylglucosamine reductase (B0CCD5; by sequence model)
- Acetivibrio thermocellus (strain ATCC 27405 / DSM 1237 / JCM 9322 / NBRC 103400 / NCIMB 10682 / NRRL B-4536 / VPI 7372) (Clostridium thermocellum): murB, UDP-N-acetylenolpyruvoylglucosamine reductase (A3DBM4; by sequence model)
- Acidiphilium cryptum (strain JF-5): murB, UDP-N-acetylenolpyruvoylglucosamine reductase (A5FUL2; by sequence model)
- Acinetobacter baumannii (strain AYE): murB, UDP-N-acetylenolpyruvoylglucosamine reductase (B0V744; by sequence model)
- Acinetobacter baumannii (strain SDF): murB, UDP-N-acetylenolpyruvoylglucosamine reductase (B0VRK7; by sequence model)
- Acinetobacter baylyi (strain ATCC 33305 / BD413 / ADP1): murB, UDP-N-acetylenolpyruvoylglucosamine reductase (Q6FAZ1; by sequence model)
- Agathobacter rectalis (strain ATCC 33656 / DSM 3377 / JCM 17463 / KCTC 5835 / VPI 0990) (Eubacterium rectale): murB, UDP-N-acetylenolpyruvoylglucosamine reductase (C4ZEG7; by sequence model)
- Agrobacterium fabrum (strain C58 / ATCC 33970) (Agrobacterium tumefaciens (strain C58)): murB, UDP-N-acetylenolpyruvoylglucosamine reductase (Q8UDN0; by sequence model)
- Alcanivorax borkumensis (strain ATCC 700651 / DSM 11573 / NCIMB 13689 / SK2): murB, UDP-N-acetylenolpyruvoylglucosamine reductase (Q0VQP1; by sequence model)
- Aliivibrio fischeri (strain ATCC 700601 / ES114) (Vibrio fischeri): murB, UDP-N-acetylenolpyruvoylglucosamine reductase (Q5E225; by sequence model)
- Alkalilimnicola ehrlichii (strain ATCC BAA-1101 / DSM 17681 / MLHE-1): murB, UDP-N-acetylenolpyruvoylglucosamine reductase (Q0A6K4; by sequence model)
- Alkaliphilus metalliredigens (strain QYMF): murB, UDP-N-acetylenolpyruvoylglucosamine reductase (A6TVF6; by sequence model)
- Alkaliphilus oremlandii (strain OhILAs) (Clostridium oremlandii (strain OhILAs)): murB, UDP-N-acetylenolpyruvoylglucosamine reductase (A8MLW8; by sequence model)
- Amoebophilus asiaticus (strain 5a2): murB, UDP-N-acetylenolpyruvoylglucosamine reductase (B3ETU4; by sequence model)
- Anaeromyxobacter dehalogenans (strain 2CP-C): murB, UDP-N-acetylenolpyruvoylglucosamine reductase (Q2IG34; by sequence model)
- Anaeromyxobacter dehalogenans (strain ATCC BAA-258 / DSM 21875 / 2CP-1): murB, UDP-N-acetylenolpyruvoylglucosamine reductase (B8J8F0; by sequence model)
- Anaeromyxobacter sp. (strain Fw109-5): murB, UDP-N-acetylenolpyruvoylglucosamine reductase (A7HH69; by sequence model)
- Anaeromyxobacter sp. (strain K): murB, UDP-N-acetylenolpyruvoylglucosamine reductase (B4UES3; by sequence model)
- Anaplasma marginale (strain Florida): murB, UDP-N-acetylenolpyruvoylglucosamine reductase (B9KIR5; by sequence model)
- Anaplasma marginale (strain St. Maries): murB, UDP-N-acetylenolpyruvoylglucosamine reductase (Q5PAK9; by sequence model)
- Anoxybacillus flavithermus (strain DSM 21510 / WK1): murB, UDP-N-acetylenolpyruvoylglucosamine reductase (B7GGI1; by sequence model)
- Aquifex aeolicus (strain VF5): murB, UDP-N-acetylenolpyruvoylglucosamine reductase (O66805)
- Aromatoleum aromaticum (strain DSM 19018 / LMG 30748 / EbN1) (Azoarcus sp. (strain EbN1)): murB, UDP-N-acetylenolpyruvoylglucosamine reductase (Q5P3R2; by sequence model)
- Azoarcus olearius: murB, UDP-N-acetylenolpyruvoylglucosamine reductase (A1KBU9; by sequence model)
- Azorhizobium caulinodans (strain ATCC 43989 / DSM 5975 / JCM 20966 / LMG 6465 / NBRC 14845 / NCIMB 13405 / ORS 571): murB, UDP-N-acetylenolpyruvoylglucosamine reductase (A8HZA5; by sequence model)
- Bacillus anthracis: murB1, UDP-N-acetylenolpyruvoylglucosamine reductase 1 (Q81WD1); murB2, UDP-N-acetylenolpyruvoylglucosamine reductase 2 (Q81XC5)
- Bacillus cereus (strain ATCC 10987 / NRS 248): murB2, UDP-N-acetylenolpyruvoylglucosamine reductase 2 (Q72Y09; by sequence model); murB1, UDP-N-acetylenolpyruvoylglucosamine reductase 1 (Q732F9; by sequence model)
- Bacillus cereus (strain ATCC 14579 / DSM 31 / CCUG 7414 / JCM 2152 / NBRC 15305 / NCIMB 9373 / NCTC 2599 / NRRL B-3711): murB2, UDP-N-acetylenolpyruvoylglucosamine reductase 2 (Q815R9); murB1, UDP-N-acetylenolpyruvoylglucosamine reductase 1 (Q819Q4)
- Bacillus cereus (strain ZK / E33L): murB2, UDP-N-acetylenolpyruvoylglucosamine reductase 2 (Q631P8; by sequence model); murB1, UDP-N-acetylenolpyruvoylglucosamine reductase 1 (Q636B7; by sequence model)
- Bacillus licheniformis: murB, UDP-N-acetylenolpyruvoylglucosamine reductase (Q45305)
- Bacillus licheniformis (strain ATCC 14580 / DSM 13 / JCM 2505 / CCUG 7422 / NBRC 12200 / NCIMB 9375 / NCTC 10341 / NRRL NRS-1264 / Gibson 46): murB, UDP-N-acetylenolpyruvoylglucosamine reductase (Q65JX9; by sequence model)
- Bacillus pumilus (strain SAFR-032): murB, UDP-N-acetylenolpyruvoylglucosamine reductase (A8FCY2; by sequence model)
- Bacillus subtilis (strain 168): murB, UDP-N-acetylenolpyruvoylglucosamine reductase (P18579)
- Bacillus thuringiensis subsp. konkukian (strain 97-27): murB2, UDP-N-acetylenolpyruvoylglucosamine reductase 2 (Q6HBI9; by sequence model); murB1, UDP-N-acetylenolpyruvoylglucosamine reductase 1 (Q6HEQ5; by sequence model)
- Bacillus velezensis (strain DSM 23117 / BGSC 10A6 / LMG 26770 / FZB42) (Bacillus amyloliquefaciens subsp. plantarum): murB, UDP-N-acetylenolpyruvoylglucosamine reductase (A7Z4E6; by sequence model)
- Bacteroides fragilis (strain ATCC 25285 / DSM 2151 / CCUG 4856 / JCM 11019 / LMG 10263 / NCTC 9343 / Onslow / VPI 2553 / EN-2): murB, UDP-N-acetylenolpyruvoylglucosamine reductase (Q5LBG5; by sequence model)
- Bacteroides fragilis (strain YCH46): murB, UDP-N-acetylenolpyruvoylglucosamine reductase (Q64RZ8; by sequence model)
- Bacteroides thetaiotaomicron (strain ATCC 29148 / DSM 2079 / JCM 5827 / CCUG 10774 / NCTC 10582 / VPI-5482 / E50): murB, UDP-N-acetylenolpyruvoylglucosamine reductase (Q8A806; by sequence model)
- Bartonella bacilliformis (strain ATCC 35685 / KC583 / Herrer 020/F12,63): murB, UDP-N-acetylenolpyruvoylglucosamine reductase (A1UTC3; by sequence model)
- Bartonella henselae (strain ATCC 49882 / DSM 28221 / CCUG 30454 / Houston 1) (Rochalimaea henselae): murB, UDP-N-acetylenolpyruvoylglucosamine reductase (Q6G2Q7; by sequence model)
- Bartonella quintana (strain Toulouse) (Rochalimaea quintana): murB, UDP-N-acetylenolpyruvoylglucosamine reductase (Q6G126; by sequence model)
- Bartonella tribocorum (strain DSM 28219 / CCUG 45778 / CIP 105476 / IBS 506): murB, UDP-N-acetylenolpyruvoylglucosamine reductase (A9IWA3; by sequence model)
- Bdellovibrio bacteriovorus (strain ATCC 15356 / DSM 50701 / NCIMB 9529 / HD100): murB, UDP-N-acetylenolpyruvoylglucosamine reductase (P61433; by sequence model)
- Beijerinckia indica subsp. indica (strain ATCC 9039 / DSM 1715 / NCIMB 8712): murB, UDP-N-acetylenolpyruvoylglucosamine reductase (B2IGG2; by sequence model)
- Blochmanniella floridana: murB, UDP-N-acetylenolpyruvoylglucosamine reductase (Q7VQF2; by sequence model)
- Blochmanniella pennsylvanica (strain BPEN): murB, UDP-N-acetylenolpyruvoylglucosamine reductase (Q493L3; by sequence model)
- Bordetella bronchiseptica (strain ATCC BAA-588 / NCTC 13252 / RB50) (Alcaligenes bronchisepticus): murB, UDP-N-acetylenolpyruvoylglucosamine reductase (Q7WGH4; by sequence model)
- Bordetella parapertussis (strain 12822 / ATCC BAA-587 / NCTC 13253): murB, UDP-N-acetylenolpyruvoylglucosamine reductase (Q7W509; by sequence model)
- Bordetella pertussis (strain Tohama I / ATCC BAA-589 / NCTC 13251): murB, UDP-N-acetylenolpyruvoylglucosamine reductase (Q9X6Y8)
- Borrelia garinii subsp. bavariensis (strain ATCC BAA-2496 / DSM 23469 / PBi) (Borreliella bavariensis): murB, UDP-N-acetylenolpyruvoylglucosamine reductase (Q660S4; by sequence model)
- Borreliella burgdorferi (strain ATCC 35210 / DSM 4680 / CIP 102532 / B31) (Borrelia burgdorferi): murB, UDP-N-acetylenolpyruvoylglucosamine reductase (O51544)
- Bradyrhizobium diazoefficiens (strain JCM 10833 / BCRC 13528 / IAM 13628 / NBRC 14792 / USDA 110): murB, UDP-N-acetylenolpyruvoylglucosamine reductase (Q89FU9; by sequence model)
- Bradyrhizobium sp. (strain BTAi1 / ATCC BAA-1182): murB, UDP-N-acetylenolpyruvoylglucosamine reductase (A5EPK0; by sequence model)
- Bradyrhizobium sp. (strain ORS 278): murB, UDP-N-acetylenolpyruvoylglucosamine reductase (A4YZK1; by sequence model)
- Brucella abortus (strain 2308): murB, UDP-N-acetylenolpyruvoylglucosamine reductase (Q2YLY7; by sequence model)
- Brucella abortus (strain S19): murB, UDP-N-acetylenolpyruvoylglucosamine reductase (B2S6Q2; by sequence model)
- Brucella abortus biovar 1 (strain 9-941): murB, UDP-N-acetylenolpyruvoylglucosamine reductase (Q57C80; by sequence model)
- Brucella anthropi (strain ATCC 49188 / DSM 6882 / CCUG 24695 / JCM 21032 / LMG 3331 / NBRC 15819 / NCTC 12168 / Alc 37) (Ochrobactrum anthropi): murB, UDP-N-acetylenolpyruvoylglucosamine reductase (A6WZQ8; by sequence model)
- Brucella canis (strain ATCC 23365 / NCTC 10854 / RM-666): murB, UDP-N-acetylenolpyruvoylglucosamine reductase (A9M688; by sequence model)
- Brucella melitensis biotype 1 (strain ATCC 23456 / CCUG 17765 / NCTC 10094 / 16M): murB, UDP-N-acetylenolpyruvoylglucosamine reductase (Q8YI64; by sequence model)
- Brucella melitensis biotype 2 (strain ATCC 23457): murB, UDP-N-acetylenolpyruvoylglucosamine reductase (C0RE68; by sequence model)
- Brucella ovis (strain ATCC 25840 / 63/290 / NCTC 10512): murB, UDP-N-acetylenolpyruvoylglucosamine reductase (A5VRH5; by sequence model)
- Brucella suis (strain ATCC 23445 / NCTC 10510): murB, UDP-N-acetylenolpyruvoylglucosamine reductase (B0CHL8; by sequence model)
- Brucella suis biovar 1 (strain 1330): murB, UDP-N-acetylenolpyruvoylglucosamine reductase (Q8FZP4; by sequence model)
- Buchnera aphidicola subsp. Acyrthosiphon pisum (strain APS) (Acyrthosiphon pisum symbiotic bacterium): murB, UDP-N-acetylenolpyruvoylglucosamine reductase (P57153)
- Buchnera aphidicola subsp. Baizongia pistaciae (strain Bp): murB, UDP-N-acetylenolpyruvoylglucosamine reductase (P59450; by sequence model)
- Buchnera aphidicola subsp. Schizaphis graminum (strain Sg): murB, UDP-N-acetylenolpyruvoylglucosamine reductase (Q8KA63; by sequence model)
- Burkholderia ambifaria (strain ATCC BAA-244 / DSM 16087 / CCUG 44356 / LMG 19182 / AMMD) (Burkholderia cepacia (strain AMMD)): murB, UDP-N-acetylenolpyruvoylglucosamine reductase (Q0BCG5; by sequence model)
- Burkholderia ambifaria (strain MC40-6): murB, UDP-N-acetylenolpyruvoylglucosamine reductase (B1YVE7; by sequence model)
- Burkholderia cenocepacia (strain HI2424): murB, UDP-N-acetylenolpyruvoylglucosamine reductase (A0K9X7; by sequence model)
- Burkholderia lata (strain ATCC 17760 / DSM 23089 / LMG 22485 / NCIMB 9086 / R18194 / 383): murB, UDP-N-acetylenolpyruvoylglucosamine reductase (Q39DI6; by sequence model)
- Burkholderia mallei (strain ATCC 23344): murB, UDP-N-acetylenolpyruvoylglucosamine reductase (Q62M77; by sequence model)
- Burkholderia mallei (strain NCTC 10229): murB, UDP-N-acetylenolpyruvoylglucosamine reductase (A2S948; by sequence model)
- Burkholderia mallei (strain NCTC 10247): murB, UDP-N-acetylenolpyruvoylglucosamine reductase (A3MHG6; by sequence model)
- Burkholderia mallei (strain SAVP1): murB, UDP-N-acetylenolpyruvoylglucosamine reductase (A1V1B7; by sequence model)
- Burkholderia multivorans (strain ATCC 17616 / 249): murB, UDP-N-acetylenolpyruvoylglucosamine reductase (A9AGJ5; by sequence model)
- Burkholderia orbicola (strain AU 1054): murB, UDP-N-acetylenolpyruvoylglucosamine reductase (Q1BU59; by sequence model)
- Burkholderia orbicola (strain MC0-3): murB, UDP-N-acetylenolpyruvoylglucosamine reductase (B1JXG4; by sequence model)
- Burkholderia pseudomallei (strain 1106a): murB, UDP-N-acetylenolpyruvoylglucosamine reductase (A3NS80; by sequence model)
- Burkholderia pseudomallei (strain 1710b): murB, UDP-N-acetylenolpyruvoylglucosamine reductase (Q3JVB9; by sequence model)
- Burkholderia pseudomallei (strain 668): murB, UDP-N-acetylenolpyruvoylglucosamine reductase (A3N6J6; by sequence model)
- Burkholderia pseudomallei (strain K96243): murB, UDP-N-acetylenolpyruvoylglucosamine reductase (Q63WM3; by sequence model)
- Burkholderia thailandensis (strain ATCC 700388 / DSM 13276 / CCUG 48851 / CIP 106301 / E264): murB, UDP-N-acetylenolpyruvoylglucosamine reductase (Q2T0L2; by sequence model)
- Burkholderia vietnamiensis (strain G4 / LMG 22486) (Burkholderia cepacia (strain R1808)): murB, UDP-N-acetylenolpyruvoylglucosamine reductase (A4JH86; by sequence model)
- Caldanaerobacter subterraneus subsp. tengcongensis (strain DSM 15242 / JCM 11007 / NBRC 100824 / MB4) (Thermoanaerobacter tengcongensis): murB, UDP-N-acetylenolpyruvoylglucosamine reductase (Q8R8Z6; by sequence model)
- Caldicellulosiruptor bescii (strain ATCC BAA-1888 / DSM 6725 / KCTC 15123 / Z-1320) (Anaerocellum thermophilum): murB, UDP-N-acetylenolpyruvoylglucosamine reductase (B9MN03; by sequence model)
- Caldicellulosiruptor saccharolyticus (strain ATCC 43494 / DSM 8903 / Tp8T 6331): murB, UDP-N-acetylenolpyruvoylglucosamine reductase (A4XIM9; by sequence model)
- Campylobacter jejuni (strain RM1221): murB, UDP-N-acetylenolpyruvoylglucosamine reductase (Q5HSB7; by sequence model)
- Campylobacter jejuni subsp. jejuni serotype O:2 (strain ATCC 700819 / NCTC 11168): murB, UDP-N-acetylenolpyruvoylglucosamine reductase (Q9PM01; by sequence model)
- Carboxydothermus hydrogenoformans (strain ATCC BAA-161 / DSM 6008 / Z-2901): murB, UDP-N-acetylenolpyruvoylglucosamine reductase (Q3AAE8; by sequence model)
- Caulobacter sp. (strain K31): murB, UDP-N-acetylenolpyruvoylglucosamine reductase (B0T826; by sequence model)
- Caulobacter vibrioides (strain ATCC 19089 / CIP 103742 / CB 15) (Caulobacter crescentus): murB, UDP-N-acetylenolpyruvoylglucosamine reductase (Q9A5A7; by sequence model)
- Caulobacter vibrioides (strain NA1000 / CB15N) (Caulobacter crescentus): murB, UDP-N-acetylenolpyruvoylglucosamine reductase (B8H085; by sequence model)
- Cereibacter sphaeroides (strain ATCC 17023 / DSM 158 / JCM 6121 / CCUG 31486 / LMG 2827 / NBRC 12203 / NCIMB 8253 / ATH 2.4.1.) (Rhodobacter sphaeroides): murB, UDP-N-acetylenolpyruvoylglucosamine reductase (Q3J4L9; by sequence model)
- Cereibacter sphaeroides (strain ATCC 17025 / ATH 2.4.3) (Rhodobacter sphaeroides): murB, UDP-N-acetylenolpyruvoylglucosamine reductase (A4WQD8; by sequence model)
- Cereibacter sphaeroides (strain ATCC 17029 / ATH 2.4.9) (Rhodobacter sphaeroides): murB, UDP-N-acetylenolpyruvoylglucosamine reductase (A3PHT1; by sequence model)
- Cereibacter sphaeroides (strain KD131 / KCTC 12085) (Rhodobacter sphaeroides): murB, UDP-N-acetylenolpyruvoylglucosamine reductase (B9KNK2; by sequence model)
- Chelativorans sp. (strain BNC1): murB, UDP-N-acetylenolpyruvoylglucosamine reductase (Q11GS7; by sequence model)
- Chlamydia abortus (strain DSM 27085 / S26/3) (Chlamydophila abortus): murB, UDP-N-acetylenolpyruvoylglucosamine reductase (Q5L5A3; by sequence model)
- Chlamydia caviae (strain ATCC VR-813 / DSM 19441 / 03DC25 / GPIC) (Chlamydophila caviae): murB, UDP-N-acetylenolpyruvoylglucosamine reductase (Q822B0; by sequence model)
- Chlamydia felis (strain Fe/C-56) (Chlamydophila felis): murB, UDP-N-acetylenolpyruvoylglucosamine reductase (Q255M5; by sequence model)
- Chlamydia muridarum (strain MoPn / Nigg): murB, UDP-N-acetylenolpyruvoylglucosamine reductase (Q9PL89)
- Chlamydia pneumoniae (Chlamydophila pneumoniae): murB, UDP-N-acetylenolpyruvoylglucosamine reductase (Q9Z6S1)
- Chlamydia trachomatis serovar A (strain ATCC VR-571B / DSM 19440 / HAR-13): murB, UDP-N-acetylenolpyruvoylglucosamine reductase (Q3KKK8; by sequence model)
- Chlamydia trachomatis serovar D (strain ATCC VR-885 / DSM 19411 / UW-3/Cx): murB, UDP-N-acetylenolpyruvoylglucosamine reductase (P0CD77)
- Chlamydia trachomatis serovar L2 (strain ATCC VR-902B / DSM 19102 / 434/Bu): murB, UDP-N-acetylenolpyruvoylglucosamine reductase (B0B960; by sequence model)
- Chlamydia trachomatis serovar L2b (strain UCH-1/proctitis): murB, UDP-N-acetylenolpyruvoylglucosamine reductase (B0BAT9; by sequence model)
- Chloroflexus aggregans (strain MD-66 / DSM 9485): murB, UDP-N-acetylenolpyruvoylglucosamine reductase (B8G5Y4; by sequence model)
- Chloroflexus aurantiacus (strain ATCC 29364 / DSM 637 / Y-400-fl): murB, UDP-N-acetylenolpyruvoylglucosamine reductase (B9LKI9; by sequence model)
- Chloroflexus aurantiacus (strain ATCC 29366 / DSM 635 / J-10-fl): murB, UDP-N-acetylenolpyruvoylglucosamine reductase (A9WG69; by sequence model)
- Chloroherpeton thalassium (strain ATCC 35110 / GB-78): murB, UDP-N-acetylenolpyruvoylglucosamine reductase (B3QWU0; by sequence model)
- Chromobacterium violaceum (strain ATCC 12472 / DSM 30191 / JCM 1249 / CCUG 213 / NBRC 12614 / NCIMB 9131 / NCTC 9757 / MK): murB, UDP-N-acetylenolpyruvoylglucosamine reductase (Q7NXN4; by sequence model)
- Clostridioides difficile (strain 630) (Peptoclostridium difficile): murB, UDP-N-acetylenolpyruvoylglucosamine reductase (Q180P9; by sequence model)
- Clostridium acetobutylicum (strain ATCC 824 / DSM 792 / JCM 1419 / IAM 19013 / LMG 5710 / NBRC 13948 / NRRL B-527 / VKM B-1787 / 2291 / W): murB, UDP-N-acetylenolpyruvoylglucosamine reductase (Q97LP4; by sequence model)
- Clostridium beijerinckii (strain ATCC 51743 / NCIMB 8052) (Clostridium acetobutylicum): murB, UDP-N-acetylenolpyruvoylglucosamine reductase (A6M2Y4; by sequence model)
- Clostridium botulinum (strain 657 / Type Ba4): murB, UDP-N-acetylenolpyruvoylglucosamine reductase (C3KV11; by sequence model)
- Clostridium botulinum (strain ATCC 19397 / Type A): murB, UDP-N-acetylenolpyruvoylglucosamine reductase (A7FYX2; by sequence model)
- Clostridium botulinum (strain Alaska E43 / Type E3): murB, UDP-N-acetylenolpyruvoylglucosamine reductase (B2UZY4; by sequence model)
- Clostridium botulinum (strain Eklund 17B / Type B): murB, UDP-N-acetylenolpyruvoylglucosamine reductase (B2TQS2; by sequence model)
- Clostridium botulinum (strain Hall / ATCC 3502 / NCTC 13319 / Type A): murB, UDP-N-acetylenolpyruvoylglucosamine reductase (A5I7A3; by sequence model)
- Clostridium botulinum (strain Kyoto / Type A2): murB, UDP-N-acetylenolpyruvoylglucosamine reductase (C1FMJ6; by sequence model)
- Clostridium botulinum (strain Langeland / NCTC 10281 / Type F): murB, UDP-N-acetylenolpyruvoylglucosamine reductase (A7GIX4; by sequence model)
- Clostridium botulinum (strain Loch Maree / Type A3): murB, UDP-N-acetylenolpyruvoylglucosamine reductase (B1L271; by sequence model)
- Clostridium botulinum (strain Okra / Type B1): murB, UDP-N-acetylenolpyruvoylglucosamine reductase (B1IFW4; by sequence model)
- Clostridium kluyveri (strain ATCC 8527 / DSM 555 / NBRC 12016 / NCIMB 10680 / K1): murB, UDP-N-acetylenolpyruvoylglucosamine reductase (A5N360; by sequence model)
- Clostridium kluyveri (strain NBRC 12016): murB, UDP-N-acetylenolpyruvoylglucosamine reductase (B9DWV2; by sequence model)
- Clostridium novyi (strain NT): murB, UDP-N-acetylenolpyruvoylglucosamine reductase (A0PYB4; by sequence model)
- Clostridium perfringens (strain 13 / Type A): murB, UDP-N-acetylenolpyruvoylglucosamine reductase (Q8XNI0; by sequence model)
- Clostridium perfringens (strain ATCC 13124 / DSM 756 / JCM 1290 / NCIMB 6125 / NCTC 8237 / Type A): murB, UDP-N-acetylenolpyruvoylglucosamine reductase (Q0TU88; by sequence model)
- Clostridium perfringens (strain SM101 / Type A): murB, UDP-N-acetylenolpyruvoylglucosamine reductase (Q0SW37; by sequence model)
- Clostridium tetani (strain Massachusetts / E88): murB, UDP-N-acetylenolpyruvoylglucosamine reductase (Q890Y6; by sequence model)
- Colwellia psychrerythraea (strain 34H / ATCC BAA-681) (Vibrio psychroerythus): murB, UDP-N-acetylenolpyruvoylglucosamine reductase (Q47UY2; by sequence model)
- Corynebacterium diphtheriae (strain ATCC 700971 / NCTC 13129 / Biotype gravis): murB, UDP-N-acetylenolpyruvoylglucosamine reductase (P61434; by sequence model)
- Corynebacterium glutamicum (strain ATCC 13032 / DSM 20300 / JCM 1318 / BCRC 11384 / CCUG 27702 / LMG 3730 / NBRC 12168 / NCIMB 10025 / NRRL B-2784 / 534): murB2, UDP-N-acetylenolpyruvoylglucosamine reductase 2 (Q8NTB0); murB1, UDP-N-acetylenolpyruvoylglucosamine reductase 1 (Q8NTF4)
- Corynebacterium glutamicum (strain R): murB, UDP-N-acetylenolpyruvoylglucosamine reductase (A4QB37; by sequence model)
- Corynebacterium jeikeium (strain K411): murB, UDP-N-acetylenolpyruvoylglucosamine reductase (Q4JSV7; by sequence model)
- Coxiella burnetii (strain CbuG_Q212) (Coxiella burnetii (strain Q212)): murB, UDP-N-acetylenolpyruvoylglucosamine reductase (B6J2Q1; by sequence model)
- Coxiella burnetii (strain CbuK_Q154) (Coxiella burnetii (strain Q154)): murB, UDP-N-acetylenolpyruvoylglucosamine reductase (B6J5K1; by sequence model)
- Coxiella burnetii (strain Dugway 5J108-111): murB, UDP-N-acetylenolpyruvoylglucosamine reductase (A9KER1; by sequence model)
- Coxiella burnetii (strain RSA 331 / Henzerling II): murB, UDP-N-acetylenolpyruvoylglucosamine reductase (A9NA46; by sequence model)
- Coxiella burnetii (strain RSA 493 / Nine Mile phase I): murB, UDP-N-acetylenolpyruvoylglucosamine reductase (Q83F16; by sequence model)
- Cupriavidus pinatubonensis (strain JMP 134 / LMG 1197) (Cupriavidus necator (strain JMP 134)): murB, UDP-N-acetylenolpyruvoylglucosamine reductase (Q46XL1; by sequence model)
- Cutibacterium acnes (strain DSM 16379 / KPA171202) (Propionibacterium acnes): murB, UDP-N-acetylenolpyruvoylglucosamine reductase (Q6A6J8; by sequence model)
- Dechloromonas aromatica (strain RCB): murB, UDP-N-acetylenolpyruvoylglucosamine reductase (Q47K28; by sequence model)
- Deinococcus geothermalis (strain DSM 11300 / CIP 105573 / AG-3a): murB, UDP-N-acetylenolpyruvoylglucosamine reductase (Q1IXV7; by sequence model)
- Deinococcus radiodurans (strain ATCC 13939 / DSM 20539 / JCM 16871 / CCUG 27074 / LMG 4051 / NBRC 15346 / NCIMB 9279 / VKM B-1422 / R1): murB, UDP-N-acetylenolpyruvoylglucosamine reductase (Q9RWN8; by sequence model)
- Desulforamulus reducens (strain ATCC BAA-1160 / DSM 100696 / MI-1) (Desulfotomaculum reducens): murB, UDP-N-acetylenolpyruvoylglucosamine reductase (A4J2B3; by sequence model)
- Desulfosudis oleivorans (strain DSM 6200 / JCM 39069 / Hxd3) (Desulfococcus oleovorans): murB, UDP-N-acetylenolpyruvoylglucosamine reductase (A8ZXW1; by sequence model)
- Desulfotalea psychrophila (strain LSv54 / DSM 12343): murB, UDP-N-acetylenolpyruvoylglucosamine reductase (Q6AJ55; by sequence model)
- Dinoroseobacter shibae (strain DSM 16493 / NCIMB 14021 / DFL 12): murB, UDP-N-acetylenolpyruvoylglucosamine reductase (A8LS61; by sequence model)
- Enterococcus faecalis (strain ATCC 700802 / V583): murB, UDP-N-acetylenolpyruvoylglucosamine reductase (Q830P3; by sequence model)
- Erythrobacter litoralis (strain HTCC2594): murB, UDP-N-acetylenolpyruvoylglucosamine reductase (Q2NCY8; by sequence model)
- Escherichia coli (strain K12): murB, UDP-N-acetylenolpyruvoylglucosamine reductase (P08373)
- Escherichia coli O157:H7: murB, UDP-N-acetylenolpyruvoylglucosamine reductase (Q8X711; by sequence model)
- Escherichia coli O6:H1 (strain CFT073 / ATCC 700928 / UPEC): murB, UDP-N-acetylenolpyruvoylglucosamine reductase (Q8FB88; by sequence model)
- Exiguobacterium artemiae (strain DSM 17290 / CCUG 55495 / CIP 109462 / JCM 13490 / 255-15) (Exiguobacterium sibiricum): murB, UDP-N-acetylenolpyruvoylglucosamine reductase (B1YJK3; by sequence model)
- Fervidobacterium nodosum (strain ATCC 35602 / DSM 5306 / Rt17-B1): murB, UDP-N-acetylenolpyruvoylglucosamine reductase (A7HJQ1; by sequence model)
- Flavobacterium johnsoniae (strain ATCC 17061 / DSM 2064 / JCM 8514 / BCRC 14874 / CCUG 350202 / NBRC 14942 / NCIMB 11054 / UW101) (Cytophaga johnsonae): murB, UDP-N-acetylenolpyruvoylglucosamine reductase (A5FNG4; by sequence model)
- Francisella tularensis subsp. tularensis (strain SCHU S4 / Schu 4): murB, UDP-N-acetylenolpyruvoylglucosamine reductase (Q5NFD4; by sequence model)
- Fusobacterium nucleatum subsp. nucleatum (strain ATCC 25586 / DSM 15643 / BCRC 10681 / CIP 101130 / JCM 8532 / KCTC 2640 / LMG 13131 / VPI 4355): murB, UDP-N-acetylenolpyruvoylglucosamine reductase (Q8RDQ3; by sequence model)
- Geobacillus kaustophilus (strain HTA426): murB, UDP-N-acetylenolpyruvoylglucosamine reductase (Q5L1H7; by sequence model)
- Geobacillus thermodenitrificans (strain NG80-2): murB, UDP-N-acetylenolpyruvoylglucosamine reductase (A4ILI2; by sequence model)
- Geobacter metallireducens (strain ATCC 53774 / DSM 7210 / GS-15): murB, UDP-N-acetylenolpyruvoylglucosamine reductase (Q39YL7; by sequence model)
- Geobacter sulfurreducens (strain ATCC 51573 / DSM 12127 / PCA): murB, UDP-N-acetylenolpyruvoylglucosamine reductase (P61435; by sequence model)
- Geotalea daltonii (strain DSM 22248 / JCM 15807 / FRC-32) (Geobacter daltonii): murB, UDP-N-acetylenolpyruvoylglucosamine reductase (B9M174; by sequence model)
- Geotalea uraniireducens (strain Rf4) (Geobacter uraniireducens): murB, UDP-N-acetylenolpyruvoylglucosamine reductase (A5G8J8; by sequence model)
- Gillisella ampelina (strain ATCC BAA-846 / DSM 112012 / S4) (Agrobacterium vitis): murB, UDP-N-acetylenolpyruvoylglucosamine reductase (B9JY52; by sequence model)
- Gloeobacter violaceus (strain ATCC 29082 / PCC 7421): murB, UDP-N-acetylenolpyruvoylglucosamine reductase (Q7NI66; by sequence model)
- Gluconobacter oxydans (strain 621H) (Gluconobacter suboxydans): murB, UDP-N-acetylenolpyruvoylglucosamine reductase (Q5FUJ3; by sequence model)
- Granulibacter bethesdensis (strain ATCC BAA-1260 / CGDNIH1): murB, UDP-N-acetylenolpyruvoylglucosamine reductase (Q0BV27; by sequence model)
- Haemophilus ducreyi (strain 35000HP / ATCC 700724): murB, UDP-N-acetylenolpyruvoylglucosamine reductase (Q7VPJ2; by sequence model)
- Haemophilus influenzae (strain 86-028NP): murB, UDP-N-acetylenolpyruvoylglucosamine reductase (Q4QNS0; by sequence model)
- Haemophilus influenzae (strain ATCC 51907 / DSM 11121 / KW20 / Rd): murB, UDP-N-acetylenolpyruvoylglucosamine reductase (P44605)
- Halalkalibacterium halodurans (strain ATCC BAA-125 / DSM 18197 / FERM 7344 / JCM 9153 / C-125) (Bacillus halodurans): murB, UDP-N-acetylenolpyruvoylglucosamine reductase (Q9K9T1; by sequence model)
- Helicobacter hepaticus (strain ATCC 51449 / 3B1): murB, UDP-N-acetylenolpyruvoylglucosamine reductase (Q7VJ12; by sequence model)
- Helicobacter pylori (strain ATCC 700392 / 26695) (Campylobacter pylori): murB, UDP-N-acetylenolpyruvoylglucosamine reductase (O25963)
- Helicobacter pylori (strain J99 / ATCC 700824) (Campylobacter pylori J99): murB, UDP-N-acetylenolpyruvoylglucosamine reductase (Q9ZJJ4)
- Heliobacterium modesticaldum (strain ATCC 51547 / Ice1): murB, UDP-N-acetylenolpyruvoylglucosamine reductase (B0TGC2; by sequence model)
- Hyphomonas neptunium (strain ATCC 15444): murB, UDP-N-acetylenolpyruvoylglucosamine reductase (Q0C566; by sequence model)
- Idiomarina loihiensis (strain ATCC BAA-735 / DSM 15497 / L2-TR): murB, UDP-N-acetylenolpyruvoylglucosamine reductase (Q5QY76; by sequence model)
- Jannaschia sp. (strain CCS1): murB, UDP-N-acetylenolpyruvoylglucosamine reductase (Q28NP1; by sequence model)
- Lachnoclostridium phytofermentans (strain ATCC 700394 / DSM 18823 / ISDg) (Clostridium phytofermentans): murB, UDP-N-acetylenolpyruvoylglucosamine reductase (A9KSS3; by sequence model)
- Lactiplantibacillus plantarum (strain ATCC BAA-793 / NCIMB 8826 / WCFS1) (Lactobacillus plantarum): murB, UDP-N-acetylenolpyruvoylglucosamine reductase (Q88YF4; by sequence model)
- Lactobacillus acidophilus (strain ATCC 700396 / NCK56 / N2 / NCFM): murB, UDP-N-acetylenolpyruvoylglucosamine reductase (Q5FL42; by sequence model)
- Lactobacillus delbrueckii subsp. bulgaricus (strain ATCC 11842 / DSM 20081 / BCRC 10696 / JCM 1002 / NBRC 13953 / NCIMB 11778 / NCTC 12712 / WDCM 00102 / Lb 14): murB, UDP-N-acetylenolpyruvoylglucosamine reductase (Q1GB18; by sequence model)
- Lactobacillus delbrueckii subsp. bulgaricus (strain ATCC BAA-365 / Lb-18): murB, UDP-N-acetylenolpyruvoylglucosamine reductase (Q04BG3; by sequence model)
- Lactobacillus gasseri (strain ATCC 33323 / DSM 20243 / BCRC 14619 / CIP 102991 / JCM 1131 / KCTC 3163 / NCIMB 11718 / NCTC 13722 / AM63): murB, UDP-N-acetylenolpyruvoylglucosamine reductase (Q042G6; by sequence model)
- Lactobacillus helveticus (strain DPC 4571): murB, UDP-N-acetylenolpyruvoylglucosamine reductase (A8YUF1; by sequence model)
- Lactobacillus johnsonii (strain CNCM I-12250 / La1 / NCC 533): murB, UDP-N-acetylenolpyruvoylglucosamine reductase (Q74K66; by sequence model)
- Lactococcus lactis subsp. cremoris (strain MG1363): murB, UDP-N-acetylenolpyruvoylglucosamine reductase (A2RKV4; by sequence model)
- Lactococcus lactis subsp. cremoris (strain SK11): murB, UDP-N-acetylenolpyruvoylglucosamine reductase (Q02Z11; by sequence model)
- Lactococcus lactis subsp. lactis (strain IL1403) (Streptococcus lactis): murB, UDP-N-acetylenolpyruvoylglucosamine reductase (Q9CGD5)
- Latilactobacillus sakei subsp. sakei (strain 23K) (Lactobacillus sakei subsp. sakei): murB, UDP-N-acetylenolpyruvoylglucosamine reductase (Q38VZ2; by sequence model)
- Legionella pneumophila (strain Corby): murB, UDP-N-acetylenolpyruvoylglucosamine reductase (A5IAW3; by sequence model)
- Legionella pneumophila (strain Lens): murB, UDP-N-acetylenolpyruvoylglucosamine reductase (Q5WTI8; by sequence model)
- Legionella pneumophila (strain Paris): murB, UDP-N-acetylenolpyruvoylglucosamine reductase (Q5X1S7; by sequence model)
- Legionella pneumophila subsp. pneumophila (strain Philadelphia 1 / ATCC 33152 / DSM 7513): murB, UDP-N-acetylenolpyruvoylglucosamine reductase (Q5ZSA6; by sequence model)
- Leifsonia xyli subsp. xyli (strain CTCB07): murB, UDP-N-acetylenolpyruvoylglucosamine reductase (Q6AH30; by sequence model)
- Leptospira borgpetersenii serovar Hardjo-bovis (strain JB197): murB, UDP-N-acetylenolpyruvoylglucosamine reductase (Q04VG7; by sequence model)
- Leptospira borgpetersenii serovar Hardjo-bovis (strain L550): murB, UDP-N-acetylenolpyruvoylglucosamine reductase (Q04Y07; by sequence model)
- Leptospira interrogans serogroup Icterohaemorrhagiae serovar Lai (strain 56601): murB, UDP-N-acetylenolpyruvoylglucosamine reductase (Q8EZC5; by sequence model)
- Leptospira interrogans serogroup Icterohaemorrhagiae serovar copenhageni (strain Fiocruz L1-130): murB, UDP-N-acetylenolpyruvoylglucosamine reductase (Q72MQ5; by sequence model)
- Leuconostoc mesenteroides subsp. mesenteroides (strain ATCC 8293 / DSM 20343 / BCRC 11652 / CCM 1803 / JCM 6124 / NCDO 523 / NBRC 100496 / NCIMB 8023 / NCTC 12954 / NRRL B-1118 / 37Y): murB, UDP-N-acetylenolpyruvoylglucosamine reductase (Q03VW0; by sequence model)
- Levilactobacillus brevis (strain ATCC 367 / BCRC 12310 / CIP 105137 / JCM 1170 / LMG 11437 / NCIMB 947 / NCTC 947) (Lactobacillus brevis): murB, UDP-N-acetylenolpyruvoylglucosamine reductase (Q03SJ8; by sequence model)
- Ligilactobacillus salivarius (strain UCC118) (Lactobacillus salivarius): murB, UDP-N-acetylenolpyruvoylglucosamine reductase (Q1WSZ5; by sequence model)
- Limosilactobacillus fermentum (strain NBRC 3956 / LMG 18251) (Lactobacillus fermentum): murB, UDP-N-acetylenolpyruvoylglucosamine reductase (B2GAN2; by sequence model)
- Limosilactobacillus reuteri (strain DSM 20016) (Lactobacillus reuteri): murB, UDP-N-acetylenolpyruvoylglucosamine reductase (A5VIJ8; by sequence model)
- Limosilactobacillus reuteri subsp. reuteri (strain JCM 1112) (Lactobacillus reuteri): murB, UDP-N-acetylenolpyruvoylglucosamine reductase (B2G632; by sequence model)
- Listeria innocua serovar 6a (strain ATCC BAA-680 / CLIP 11262): murB, UDP-N-acetylenolpyruvoylglucosamine reductase (Q92BT5; by sequence model)
- Listeria monocytogenes serotype 4a (strain HCC23): murB, UDP-N-acetylenolpyruvoylglucosamine reductase (B8DE89; by sequence model)
- Listeria monocytogenes serotype 4b (strain CLIP80459): murB, UDP-N-acetylenolpyruvoylglucosamine reductase (C1L2X6; by sequence model)
- Listeria monocytogenes serotype 4b (strain F2365): murB, UDP-N-acetylenolpyruvoylglucosamine reductase (Q71ZQ0; by sequence model)
- Listeria monocytogenes serovar 1/2a (strain ATCC BAA-679 / EGD-e): murB, UDP-N-acetylenolpyruvoylglucosamine reductase (Q8Y776; by sequence model)
- Listeria welshimeri serovar 6b (strain ATCC 35897 / DSM 20650 / CCUG 15529 / CIP 8149 / NCTC 11857 / SLCC 5334 / V8): murB, UDP-N-acetylenolpyruvoylglucosamine reductase (A0AIM3; by sequence model)
- Macrococcoides caseolyticum (strain JCSC5402) (Macrococcus caseolyticus): murB, UDP-N-acetylenolpyruvoylglucosamine reductase (B9EAD2; by sequence model)
- Magnetococcus marinus (strain ATCC BAA-1437 / JCM 17883 / MC-1): murB, UDP-N-acetylenolpyruvoylglucosamine reductase (A0L5M9; by sequence model)
- Mannheimia succiniciproducens (strain KCTC 0769BP / MBEL55E): murB, UDP-N-acetylenolpyruvoylglucosamine reductase (Q65WM5; by sequence model)
- Maricaulis maris (strain MCS10) (Caulobacter maris): murB, UDP-N-acetylenolpyruvoylglucosamine reductase (Q0AMW9; by sequence model)
- Mesorhizobium japonicum (strain LMG 29417 / CECT 9101 / MAFF 303099) (Mesorhizobium loti (strain MAFF 303099)): murB, UDP-N-acetylenolpyruvoylglucosamine reductase (Q98KB5; by sequence model)
- Methylococcus capsulatus (strain ATCC 33009 / NCIMB 11132 / Bath): murB, UDP-N-acetylenolpyruvoylglucosamine reductase (Q604V9; by sequence model)
- Methylorubrum extorquens (strain CM4 / NCIMB 13688) (Methylobacterium extorquens): murB, UDP-N-acetylenolpyruvoylglucosamine reductase (B7KSC5; by sequence model)
- Methylorubrum extorquens (strain PA1) (Methylobacterium extorquens): murB, UDP-N-acetylenolpyruvoylglucosamine reductase (A9VWV7; by sequence model)
- Methylorubrum populi (strain ATCC BAA-705 / NCIMB 13946 / BJ001) (Methylobacterium populi): murB, UDP-N-acetylenolpyruvoylglucosamine reductase (B1ZGP6; by sequence model)
- Moorella thermoacetica (strain ATCC 39073 / JCM 9320): murB, UDP-N-acetylenolpyruvoylglucosamine reductase (Q2RK77; by sequence model)
